Arsenates
Oryctolagus cuniculus, Comparative Toxicogenomics Database, MeSH D001149

Arsenates results in decreased expression of protein:
- GSR (PMID 14502582)

Effects on cell and tissue processes:
- Adenosine Triphosphate inhibits the reaction [Arsenates inhibits the reaction [[Calcium results in increased positive regulation of ATPase-coupled calcium transmembrane transporter activity] which results in increased chemical synthesis of Adenosine Triphosphate]], in Muscle, Skeletal, Sarcoplasmic Reticulum, Intracellular Membranes (PMID 7673132)
- Arsenates inhibits the reaction [[Calcium results in increased positive regulation of ATPase-coupled calcium transmembrane transporter activity] which results in increased chemical synthesis of Adenosine Triphosphate], in Muscle, Skeletal, Sarcoplasmic Reticulum, Intracellular Membranes (PMID 7673132)
- Arsenates results in decreased positive regulation of ATPase-coupled calcium transmembrane transporter activity, in Muscle, Skeletal, Sarcoplasmic Reticulum, Subcellular Fractions (PMID 2956098)
- Calcium inhibits the reaction [Arsenates inhibits the reaction [[Calcium results in increased positive regulation of ATPase-coupled calcium transmembrane transporter activity] which results in increased chemical synthesis of Adenosine Triphosphate]], in Muscle, Skeletal, Sarcoplasmic Reticulum, Intracellular Membranes (PMID 7673132)
- Thapsigargin inhibits the reaction [Arsenates inhibits the reaction [[Calcium results in increased positive regulation of ATPase-coupled calcium transmembrane transporter activity] which results in increased chemical synthesis of Adenosine Triphosphate]], in Muscle, Skeletal, Sarcoplasmic Reticulum, Intracellular Membranes (PMID 7673132)
- Arsenates results in decreased positive regulation of sequestering of calcium ion, in Muscle, Skeletal, Sarcoplasmic Reticulum, Subcellular Fractions (PMID 2956098)
- Arsenates results in decreased sodium-dependent phosphate transport, in Kidney, Microvilli, Subcellular Fractions (PMID 3741379)
